Copper
KEGG compound C00070

Properties:
  Formula: Cu
  Exact mass: 62.9296
  Mol weight: 63.55

Pathways:
  ABC transporters (map02010)
  Two-component system (map02020)
  Mineral absorption (map04978)
  Alzheimer disease (map05010)
  Amyotrophic lateral sclerosis (map05014)
  Pathways of neurodegeneration - multiple diseases (map05022)
  Chemical carcinogenesis - reactive oxygen species (map05208)

Networks:
  CYP-mediated ROS formation (cancer) (nt06251)

Comment:
  Copper and copper compounds
  Usually existing as +1 or +2 cations
  Copper(1+)
  Copper(2+)

Cross-references:
  CAS: 7440-50-8
  PubChem: 3370
  ChEBI: 28694
  J-GLOBAL: J3.733H
